Organism: Actinobacillus pleuropneumoniae serotype 7 (strain AP76)

Sub-pathway: GMP from XMP (L-Gln route)
Step 1 of 1: GMP synthase [glutamine-hydrolyzing], gene guaA (APP7_0637), UniProt B3H120, EC 6.3.5.2
  XMP + L-glutamine + ATP + H2O = GMP + L-glutamate + AMP + diphosphate + 2 H(+) [RHEA:11680]
  Evidence for the pathway: by sequence model

Pathway: GMP biosynthesis (purine metabolism) in Actinobacillus pleuropneumoniae serotype 7 (strain AP76).
